MNXR203742: reaction in the MetaNetX namespace

Reaction: S-adenosyl-L-homocysteine + (1S,4S)-4-[(4-methoxyphenyl)methyl]-2,5-diazaspiro[bicyclo[3.2.1]octane-6,1'-cyclohexan]-4'-one + H(+) = S-adenosyl-L-methionine + (1S,4S)-4-[(4-hydroxyphenyl)methyl]-2,5-diazaspiro[bicyclo[3.2.1]octane-6,1'-cyclohexan]-4'-one
Mass and charge balanced.
Compounds:
- S-adenosyl-L-homocysteine (MNXM1102167; chebi:57856), C14H20N6O5S, charge 0, SMILES NC1=NC=NC2=C1N=CN2[C@@H]1O[C@H](CSCC[C@H]([NH3+])C(=O)[O-])[C@@H](O)[C@H]1O
- (1S,4S)-4-[(4-methoxyphenyl)methyl]-2,5-diazaspiro[bicyclo[3.2.1]octane-6,1'-cyclohexan]-4'-one (MNXM1412644; chebi:233177), C19H27N2O2, charge 1, SMILES COC1=CC=C(C[C@H]2CN[C@@H]3C[NH+]2C2(CCC(=O)CC2)C3)C=C1
- H(+) (MNXM1; mnx:PROTON), H, charge 1, SMILES [H+]
- S-adenosyl-L-methionine (MNXM1363767; chebi:59789), C15H23N6O5S, charge 1, SMILES C[S+](CC[C@H]([NH3+])C(=O)[O-])C[C@H]1O[C@@H](N2C=NC3=C2N=CN=C3N)[C@H](O)[C@@H]1O
- (1S,4S)-4-[(4-hydroxyphenyl)methyl]-2,5-diazaspiro[bicyclo[3.2.1]octane-6,1'-cyclohexan]-4'-one (MNXM1412642; chebi:233175), C18H25N2O2, charge 1, SMILES O=C1CCC2(CC1)C[C@H]1C[NH+]2[C@@H](CC2=CC=C(O)C=C2)CN1

The same reaction in each source database:
- Rhea 83591: (1S,4S)-4-[(4-hydroxyphenyl)methyl]-2,5-diazaspiro[bicyclo[3.2.1]octane-6,1'-cyclohexan]-4'-one + S-adenosyl-L-methionine = (1S,4S)-4-[(4-methoxyphenyl)methyl]-2,5-diazaspiro[bicyclo[3.2.1]octane-6,1'-cyclohexan]-4'-one + S-adenosyl-L-homocysteine + H(+)
